lipid A disaccharide synthase (Lipid-A-disaccharide synthase, lpxB, UniProt P10441)

Organism: Escherichia coli K-12
EC: 2.4.1.182
Copies in the complex: 8

Reactions catalysed
2,3-bis[(3R)-3-hydroxymyristoyl]-α-D-glucosaminyl 1-phosphate + UDP-2-N,3-O-bis[(3R)-3-hydroxytetradecanoyl]-α-D-glucosamine => UDP + Hydrogen Ion + lipid A disaccharide 	

Function
Involved in lipid-A-disaccharide synthase activity. Condensation of UDP-2,3-diacylglucosamine and 2,3- diacylglucosamine-1-phosphate to form lipid A disaccharide, a precursor of lipid A, a phosphorylated glycolipid that anchors the lipopolysaccharide to the outer membrane of the cell.